Regulon: RbsR regulon
Species: Haemophilus somnus 2336
Database: RegPrecise 3
Biological process: Ribose utilization
Effector: Ribose
Regulator family: LacI
Regulator locus tag: HSM_0094
Regulog: RbsR - Pasteurellales
Regulator type: Transcription factor
Regulation mode: repressor
Size: 6 genes in 1 operons
Method: comparative genomics reconstruction; positions are relative to the first gene's start codon

Regulated operons:
Operon rbsD-rbsA-rbsC-rbsB-rbsK-rbsR
  Site: TAATCGAAACGTTTCGATGA at -72 (score 5.9)
  rbsD (HSM_0089): D-ribose pyranase (D-ribose mutarotase) (EC 5.5.1.n1)
  rbsA (HSM_0090): Ribose ABC transport system, ATP-binding protein RbsA (TC 3.A.1.2.1)
  rbsC (HSM_0091): Ribose ABC transport system, permease protein RbsC (TC 3.A.1.2.1)
  rbsB (HSM_0092): Ribose ABC transport system, periplasmic ribose-binding protein RbsB (TC 3.A.1.2.1)
  rbsK (HSM_0093): Ribokinase (EC 2.7.1.15)
  rbsR (HSM_0094): Transcriptional repressor of ribose utilization, LacI family
